Ccnl2 (MGI:MGI:1927119)
Organism: Mus musculus
Type: Gene Ontology causal activity model

Other statements:
- Ccnl2 (located in nucleus) [GO_REF:0000008]